L-valine biosynthesis in Geobacter sulfurreducens (strain ATCC 51573 / DSM 12127 / PCA)

Class: Amino-acid biosynthesis

Sub-pathway: L-valine from pyruvate
Step 2 of 4: Ketol-acid reductoisomerase (NADP(+)), gene ilvC (GSU1909), UniProt Q74BW9, EC 1.1.1.86
  (2R)-2,3-dihydroxy-3-methylbutanoate + NADP(+) = (2S)-2-acetolactate + NADPH + H(+) [RHEA:22068]
  (2R,3R)-2,3-dihydroxy-3-methylpentanoate + NADP(+) = (S)-2-ethyl-2-hydroxy-3-oxobutanoate + NADPH + H(+) [RHEA:13493]
  Cofactors: Mg(2+)
  Function: Involved in the biosynthesis of branched-chain amino acids (BCAA). Catalyzes an alkyl-migration followed by a ketol-acid reduction of (S)-2-acetolactate (S2AL) to yield (R)-2,3-dihydroxy-isovalerate. In the isomerase reaction, S2AL is rearranged via a Mg-dependent methyl migration to produce 3-hydroxy-3-methyl-2-ketobutyrate (HMKB). In the reductase reaction, this 2-ketoacid undergoes a metal-dependent reduction by NADPH to yield (R)-2,3-dihydroxy-isovalerate.
  Evidence for the pathway: by sequence model
Step 3 of 4: Dihydroxy-acid dehydratase, gene ilvD (GSU1912), UniProt Q74BW7, EC 4.2.1.9
  (2R)-2,3-dihydroxy-3-methylbutanoate => 3-methyl-2-oxobutanoate + H2O [RHEA:24809]
  (2R,3R)-2,3-dihydroxy-3-methylpentanoate => (S)-3-methyl-2-oxopentanoate + H2O [RHEA:27694]
  Cofactors: [2Fe-2S] cluster, Mg(2+)
  Function: Functions in the biosynthesis of branched-chain amino acids. Catalyzes the dehydration of (2R,3R)-2,3-dihydroxy-3-methylpentanoate (2,3-dihydroxy-3-methylvalerate) into 2-oxo-3-methylpentanoate (2-oxo-3-methylvalerate) and of (2R)-2,3-dihydroxy-3-methylbutanoate (2,3-dihydroxyisovalerate) into 2-oxo-3-methylbutanoate (2-oxoisovalerate), the penultimate precursor to L-isoleucine and L-valine, respectively.
  Evidence for the pathway: by sequence model
